A drug

Properties:
* Component: Benfotiamine, Pyridoxine hydrochloride, Hydroxocobalamin hydrochloride

Efficacy:
* Supplement (B vitamin complex)

This drug is Benfotiamine, pyridoxine hydrochloride and Hydroxocobalamin hydrochloride.
KEGG drug D04930
Also called: Vitamedin-S (TN)

Cross-references:
* PubChem: 17398222
